SynGO synapse annotation of Atp6v0d1
GO-CAM causal activity model. Organism: Mus musculus.
Rationale: This annotation is part of a systematic annotation of all synaptic vesicle V-ATPases. Rationale: The luminal V-ATPase is known to be present in the membrane of synaptic vesicles where it drives the import of neurotransmitter molecules via a range of antiporter protein complexes (PMID:28383767). The mammalian V-ATPases consists of a peripheral V1 domain and an integral V0 domain that together play a role in synaptic vesicle proton loading (PMID: 16524922, 32165585). The V1 domain is known to be involved in ATP hydrolysis while the V0 domain is known to be involved in proton translocation across the synaptic vesicle membrane. The annotated paper explores the role of V-ATPase in synaptic vesicle proton loading with regards to synaptic vesicle endo/exocytosis. Figure 1B: V-ATPase tagged subunits expressed in hippocampal neurons shows a punctate fluorescent pattern and colocalises with presynaptic marker Synaptobrevin2-pHluorin (Syb2-pHl) indicating a localisation in presynaptic boutons. Figure 4A and S4: Fluorescence recovery curves of GFP-V1B2 show a decrease in ampltidue in silence conditions (0 mM Ca2+, 1 mM TTX) compared to a depolarised condition (45 mM K+). Similar profiles were observed for subunits GFP-V1A and GFP-V1H. Upon lumenal pH neutralisation (NH4Cl) and alkalinization (FCCP) conditions, fluorescence recovery of GFP-V1B2 is almost completely abolished indicating a crucial role of intravesicular pH as a regulator of V-ATPase assembly at presynaptic boutons. Figure 5A-C: A significant decrease in cumulative exocytosis amplitude is observed in the presence of SaliPhe (70% for V0c-pHl and 65% for Syb2-pHl) indicating that pharmocologically locking the assembly of V-ATPase leads to a decline in release. Figure 7E: Schematic depicts the role of V-ATPase assembly/disassembly in NT uptake coupled to the SV exo/endocytosis cycle.". Experimental description: Dissociated hippocampal cultures from postnatal day 0
Gene products: Atp6v0d1

Annotated activities:
1. activity of Atp6v0d1 [cell-based assay, fluorescence recovery after photobleaching, over expression analysis, pharmacological assay: PMID 28793259]
   part of: synaptic vesicle lumen acidification (occurs in hippocampal formation) [PMID 28793259]